TCA cycle and malate/aspartate shuttle superpathway

Organism: Mus musculus
Source: MouseCyc (gene list; steps from MetaCyc)

Identifier: PWY3DJ-1574

Genes (22): Mdh2, Fh1, Idh2, Cs, Csl, Aco1, Aco2, Sdhd, Sdhc, Sdhb, Sdha, Suclg2, Suclg1, Slc25a11, Got1l1, Got1, Mdh1b, Mdh1, Slc1a3, Got2, Idh3b, Idh3a
